BAG6 (Homo sapiens): relations recorded in PhosphoSitePlus

BAG6 has its phosphorylation controlled by ATM [PMID 17478428]; CILK1 [PMID 16954377, 21983960].